A compound

## Properties
  Formula: C18H29N3O15P2
  Exact mass: 589.1074
  Mol weight: 589.38

## Reactions
  Acetyl-CoA + dTDP-3-amino-3,6-dideoxy-alpha-D-galactopyranose <=> CoA + this compound (R09873, EC 2.3.1.197)

## Pathways
  Polyketide sugar unit biosynthesis (map00523)
  O-Antigen nucleotide sugar biosynthesis (map00541)
  Metabolic pathways (map01100)
  Biosynthesis of secondary metabolites (map01110)
  Biosynthesis of nucleotide sugars (map01250)

## Modules
  dTDP-D-Fuc3NAc biosynthesis, Glc-1P => dTDP-D-Fuc3NAc (M01023)

## Classification
  Nucleotide sugars [br08020.html] > Monosaccharides vs nucleotides

The compound described above: dTDP-3-acetamido-3,6-dideoxy-alpha-D-galactopyranose
KEGG compound C20156

## Cross-references
  PubChem: 135626615
  PDB-CCD: 87Z[PDBj]
